IGHG3 (Homo sapiens): relations recorded in Comparative Toxicogenomics Database

IGHG3 is affected by 2,2',4,4'-Tetrabromodiphenyl ether [PMID 31675489]; 3,3',5,5'-tetrabromobisphenol A [PMID 31675489]; decabromodiphenyl ether [PMID 31675489]; formaldehyde [PMID 18045764]; ibuprofen [PMID 17070997]; progesterone [PMID 17404688].